Lactitol dihydrate (cpd09457) in ModelSEED biochemistry

formula C12H28O13, charge 0, mass 330.0; SMILES O.O.OC[C@@H](O)[C@@H](O[C@@H]1O[C@H](CO)[C@H](O)[C@H](O)[C@H]1O)[C@H](O)[C@@H](O)CO; InChIKey VAOUPFUEMFJHKI-MTURKXFLSA-N

KEGG C13542

Formed in:
- H+ [outside] + Lactitol dihydrate [outside] <=> H+ [inside] + Lactitol dihydrate [inside] (rxn12546)